EC 1.1.1.34: hydroxymethylglutaryl-CoA reductase (NADPH) (BRENDA) (part 2 of 9)
Inhibitors (-) in Rattus norvegicus: sodium (E,3R,5S)-7-(4-(3-(2-fluorophenyl)pentan-3-yl)-2-isopropylphenyl)-3,5-dihydroxyhept-6-enoate [Hosoda 2009]; sodium (E,3R,5S)-7-(4-(3-(3-fluorophenyl)pentan-3-yl)-2-isopropylphenyl)-3,5-dihydroxyhept-6-enoate [Hosoda 2009]; sodium (E,3R,5S)-7-(4-(3-phenylpentan-3-yl)-2-isopropylphenyl)-3,5-dihydroxyhept-6-enoate [Hosoda 2009]
Ki in Rattus norvegicus: 0.0064 mM for GFPTGG [Pak 2008b]
IC50 in Rattus norvegicus: 0.00000011 mM for (3R,5R)-7-[5-(4-carboxy-benzylcarbamoyl)-ethyl-3-(4-fluorophenyl)-4-methyl-1H-pyrrol-2-yl]-3,5-dihydroxyheptanoicacid disodium salt (37°C, hepatocytes) [Bratton 2007]; 0.00000015 mM for (3R,5R)-7-[5-benzylcarbamoyl-3-(4-fluoro-phenyl)-1-isopropyl-4-pyridin-2-yl-1H-pyrrol-2-yl]-3,5-dihydroxyheptanoicacid (37°C, hepatocytes) [Bratton 2007]; 0.00000017 mM for (3R,5R)-7-[3-(4-fluoro-phenyl)-1-isopropyl-5-phenylcarbamoyl-4-pyridin-2-yl-1H-pyrrol-2-yl]-3,5-dihydroxy-heptanoic acid sodium salt (37°C, hepatocytes) [Bratton 2007]; 0.00000023 mM for rosuvastatin (37°C, hepatocytes) [Bratton 2007]; 0.00000024 mM for (3R,5R)-7-[1-ethyl-3-(4-fluorophenyl)-5-(4-methoxybenzylcarbamoyl)-4-methyl-1H-pyrrol-2-yl]-3,5-dihydroxy-heptanoic acid sodium salt (37°C, hepatocytes) [Bratton 2007]; 0.00000028 mM for (3R,5R)-7-[1-ethyl-3-(4-fluorophenyl)-5-(4-methoxycarbonyl-benzylcarbamoyl)-4-methyl-1H-pyrrol-2-yl]-3,5-dihydroxy-heptanoic acid sodium salt (37°C, hepatocytes) [Bratton 2007]; 0.00000029 mM for (3R,5R)-7-[1-ethyl-3-(4-fluorophenyl)-4-methyl-5-phenylcarbamoyl-1H-pyrrol-2-yl]-3,5-dihydroxy-heptanoicacid sodium salt (37°C, hepatocytes) [Bratton 2007]; 0.00000035 mM for (3R,5R)-7-(1-ethyl-3-(4-fluorophenyl)-4-methyl-5-[(5-methyl-pyrazin-2-ylmethyl)-carbamoyl]-1H-pyrrol-2-yl)-3,5-dihydroxy-heptanoic acid sodium salt (37°C, hepatocytes) [Bratton 2007]; 0.00000043 mM for (3R,5R)-7-[3-(4-fluorophenyl)-1-isopropyl-4-phenyl-5-phenylcarbamoyl-1H-pyrrol-2-yl]-3,5-dihydroxy-heptanoic acid sodium salt (37°C, hepatocytes) [Bratton 2007]; 0.0000013 mM for simvastatin (37°C, hepatocytes) [Bratton 2007]; 0.0000017 mM for cerivastatin (37°C, hepatocytes) [Bratton 2007]; 0.0000021 mM for (3R,5R)-7-[5-cyano-3-(4-fluoro-phenyl)-1-isopropyl-4-pyridin-2-yl-1H-pyrrol-2-yl]-3,5-dihydroxy-heptanoicacid sodium salt (37°C, hepatocytes) [Bratton 2007]; 0.0000049 mM for (3R,5R)-7-[5-carbamoyl-3-(4-fluoro-phenyl)-1-isopropyl-4-pyridin-2-yl-1H-pyrrol-2-yl]-3,5-dihydroxyheptanoicacid sodium salt (37°C, hepatocytes) [Bratton 2007]; 0.0000051 mM for 7-[5-ethylcarbamoyl-3-(4-fluoro-phenyl)-1-isopropyl-4-pyridin-2-yl-1H-pyrrol-2-yl]-3,5-dihydroxy-heptanoicacid sodium salt (37°C, hepatocytes) [Bratton 2007]; 0.000032 mM for (3R,5R)-7-[5-carbamoyl-1-ethyl-3-(4-fluorophenyl)-4-methyl-1H-pyrrol-2-yl]-3,5-dihydroxy-heptanoic acid sodium salt (37°C, hepatocytes) [Bratton 2007]; 0.0015 mM for GFPDGG [Pak 2008a]; 0.0017 mM for GFPEGG [Pak 2008a]; 0.0038 mM for F(4-fluoro)VAE [Pak 2008a]
IC50 in Rattus norvegicus: 0.0169 mM for GFPTGG [Pak 2008a]; 0.0194 mM for GLPTGG [Pak 2008a]; 0.0223 mM for GLPDGG [Pak 2008a]; 0.0272 mM for GLPEGG [Pak 2008a]; 0.0418 mM for YVAE [Pak 2008a]; 0.0438 mM for FVAE [Pak 2008a]; 0.0441 mM for IVAE [Pak 2008a]; 0.0526 mM for YAVE [Pak 2008a]; 0.0752 mM for IAVE [Pak 2008a]; 0.097 mM for IAVP [Pak 2008a]; 0.152 mM for IAVPGEVA [Pak 2008a]; 0.484 mM for LPYP [Pak 2008a]; 0.003 mM for fluvastatin (DL-[3-14C]3-hydroxy-3-methylglutaryl-CoA (0.37 MBq) and 10 mg protein of microsomal fraction incubated at 37°C for 30 min) [Hosoda 2009]; 0.04 mM for mevastatin (DL-[3-14C]3-hydroxy-3-methylglutaryl-CoA (0.37 MBq) and 10 mg protein of microsomal fraction incubated at 37°C for 30 min) [Hosoda 2009]; 0.15 mM for sodium (E,3R,5S)-7-(2-(4-fluorophenyl)-4-(3-phenylpentan-3-yl)phenyl)-3,5-dihydroxy-hept-6-enoate (DL-[3-14C]3-hydroxy-3-methylglutaryl-CoA (0.37 MBq) and 10 mg protein of microsomal fraction incubated at 37°C for 30 min) [Hosoda 2009]; 0.82 mM for sodium (E,3R,5S)-7-(2-(2-fluorophenyl)-4-(3-phenylpentan-3-yl)phenyl)-3,5-dihydroxy-hept-6-enoate (DL-[3-14C]3-hydroxy-3-methylglutaryl-CoA (0.37 MBq) and 10 mg protein of microsomal fraction incubated at 37°C for 30 min) [Hosoda 2009]; 0.85 mM for sodium (E,3R,5S)-7-(2-phenyl-4-(3-phenylpentan-3-yl)phenyl)-3,5-dihydroxyhept-6-enoate (DL-[3-14C]3-hydroxy-3-methylglutaryl-CoA (0.37 MBq) and 10 mg protein of microsomal fraction incubated at 37°C for 30 min) [Hosoda 2009]; 1.2 mM for sodium (E,3R,5S)-7-(2-(3-fluorophenyl)-4-(3-phenylpentan-3-yl)phenyl)-3,5-dihydroxy-hept-6-enoate (DL-[3-14C]3-hydroxy-3-methylglutaryl-CoA (0.37 MBq) and 10 mg protein of microsomal fraction incubated at 37°C for 30 min) [Hosoda 2009]; 1.8 mM for sodium (E,3R,5S)-7-(4-(3-phenylpentan-3-yl)-2-isopropylphenyl)-3,5-dihydroxyhept-6-enoate (DL-[3-14C]3-hydroxy-3-methylglutaryl-CoA (0.37 MBq) and 10 mg protein of microsomal fraction incubated at 37°C for 30 min) [Hosoda 2009]; 2.2 mM for (E,3R,5S)-7-(4-(3-(4-fluorophenyl)pentan-3-yl)-2-isopropylphenyl)-3,5-dihydroxyhept-6-enoic acid (DL-[3-14C]3-hydroxy-3-methylglutaryl-CoA (0.37 MBq) and 10 mg protein of microsomal fraction incubated at 37°C for 30 min) [Hosoda 2009]; 7.4 mM for sodium (E,3R,5S)-7-(4-(3-(2-fluorophenyl)pentan-3-yl)-2-isopropylphenyl)-3,5-dihydroxyhept-6-enoate (DL-[3-14C]3-hydroxy-3-methylglutaryl-CoA (0.37 MBq) and 10 mg protein of microsomal fraction incubated at 37°C for 30 min) [Hosoda 2009]; 26 mM for (E,3R,5S)-7-(4-(3-(4-fluorophenyl)pentan-3-yl)-2-isopropylphenyl)-3,5-dihydroxyhept-6-enoic acid (DL-[3-14C]3-hydroxy-3-methylglutaryl-CoA (3.7 MBq) and 10 mg protein of microsomal fraction incubated at 37°C for 30 min) [Hosoda 2009]
IC50 in Rattus norvegicus: 92 mM for sodium (E,3R,5S)-7-(4-(3-(3-fluorophenyl)pentan-3-yl)-2-isopropylphenyl)-3,5-dihydroxyhept-6-enoate (DL-[3-14C]3-hydroxy-3-methylglutaryl-CoA (3.7 MBq) and 10 mg protein of microsomal fraction incubated at 37°C for 30 min) [Hosoda 2009]
KM in Rattus norvegicus: 0.006 mM for 3-hydroxy-3-methylglutaryl-CoA (only one enantiomer) [Kawachi 1970]; 0.012 mM for 3-hydroxy-3-methylglutaryl-CoA [Kawachi 1970]; 0.004 mM for (S)-3-hydroxy-3-methylglutaryl-CoA [Young 1982]; 0.068 mM for hydroxymethylglutaryl-CoA [Pak 2008b]
kcat in Rattus norvegicus: 0.023 s-1 for hydroxymethylglutaryl-CoA [Pak 2008b]
Specific activity in Rattus norvegicus: 0.03 µmol/min/mg [Kawachi 1970]; 0.0147 µmol/min/mg [Heller 1975]
Localisation in Rattus norvegicus: microsome [Bucher 1960, Kawachi 1970, Madhosingh 1974, Heller 1975, Ingebritsen 1981, Van Heusden 1984, Ness 1985, Gibson 1987, Mokashi 2005, Bratton 2007, Pak 2008a, Pak 2008b]; mitochondrion [Bucher 1960, Madhosingh 1974]; endoplasmic reticulum [Sipat 1982, Gibson 1987]
Source tissue in Rattus norvegicus: liver [Bucher 1960, Kawachi 1970, Ingebritsen 1981, Van Heusden 1984, Ness 1985, Feingold 1986, Gibson 1987, Bratton 2007, Pak 2008a, Pak 2008b]; mucosa [Young 1982]; small intestine [Young 1982]; McA-RH7777 cell [Mokashi 2005]; liver (HMG-CoA reductase activity is higher in both female and male Nagase analbumimetic rats than in Sprague-Dwwley rats. Ovariectomy results in no significant changes in total hepatic HMG-CoA reductase in female Sprague-Dawley rats) [Shin 2005]; liver (modified HMG-CoA reductase and low density lipoprotein receptor regulation is deeply involved in age-related hypercholesterolemia) [Pallottini 2006a]; liver (the enzyme is fully activated both in acute and in chronic thioacetamide-treated animals, while no modifications are detected in its KM and in its short-term regulatory enzymes) [Pallottini 2006b]; hepatocyte [Bratton 2007]; L-6 myoblast cell [Bratton 2007]; muscle [Bratton 2007]; myocyte [Bratton 2007]
Post-translational modification in Rattus norvegicus: phosphoprotein (activity is regulated by phosphorylation and dephosphorylation) [Ingebritsen 1981, Feingold 1986]
Molecular weight in Rattus norvegicus: 217000-226000 Da (gel filtration, ultracentrifugation) [Kawachi 1970]; 100000 Da (PAGE) [Ness 1985, Gibson 1987]; 200000 Da (PAGE) [Ness 1985]
pH optimum in Rattus norvegicus: 7 [Kawachi 1970]; 6.5-7.5 [Sipat 1982]; 7.5 (assay at) [Mokashi 2005]
Temperature optimum in Rattus norvegicus: 37 °C (assay at) [Van Heusden 1984, Mokashi 2005]; 37 °C [Bratton 2007]
Thermal stability in Rattus norvegicus: 19 °C (below 19°C reversible inactivation of enzyme activity, prevented by NADPH and NADP+) [Heller 1975]
Stability in Rattus norvegicus: freezing and thawing leads to a doubling of the activity [Bucher 1960]; presence of reduced thiol compounds is important for enzyme stability [Sipat 1982]
Storage in Rattus norvegicus: -10°C, crude microsomal form, 10-20% loss of activity per week [Kawachi 1970]; -20°C, after quick freezing in acetone/solid CO2 at -80°C, one week, 10% loss of activity [Madhosingh 1974]
Application in Rattus norvegicus: medicine (dual therapy with the HMG-CoA reductase inhibitor pravastatin and the angiotensin receptor antagonist olmesartan, which produce an additive reduction in cardiomyocyte hypertrophy and cardiac fibrosis after myocardial infarction through different mechanisms, decreases the propensity of the heart to arrhythmogenesis) [Lee 2006a]; medicine (the cholesterol absorption inhibitor ezetimibe profoundly lowers serum cholesterol levels in animals expressing very low rates of hepatic cholesterol synthesis and produces large compensatory increases in hepatic HMG-CoA reductase expression without signifucantly affecting expression of hepatic low density lipoprotein receptors. This indicates that ezitimibe should be most effective in lowering serum cholesterol levels in peaple with low rates of cholesterol synthesis/High rates of cholesterol absorption) [Ness 2006]; medicine (treatment with the inhibitor atorvastatin exerts early nephroprotective effects in a rat model of chronic inhibition of nitric axide synthesis) [Lecian 2006]; drug development (inhibitors of HMG-CoA reductase for reducing low density lipoprotein cholesterol in the treatment of hypercholesterolemia) [Bratton 2007]
Names used in Rattus norvegicus: HMG-CoA reductase [Mokashi 2005, Shin 2005, Bratton 2007, Pak 2008a, Pak 2008b, Hosoda 2009]; HMG-CoAR [Pallottini 2006a]; HMGCoA reductase [Pallottini 2006b]; HMGCoAR [Pallottini 2006b]; HMGR [Pak 2008a, Pak 2008b, Hosoda 2009]; 3-hydroxy-3-methylglutaryl coenzyme A reductase [Hosoda 2009]

Protein in Mus musculus: studied in [Polo 1999, Datta 2006, Pfefferkorn 2007]; C57BL/6J mice [Schiefelbein 2008]; Hmgcr (Q01237) [Ando 2019]
Natural substrates and products in Mus musculus: 3-hydroxy-3-methylglutaryl-CoA + NADPH -> (R)-mevalonate + CoA + NADP+ [Polo 1999]; small heterodimer partner nuclear receptor directly regulates cholesterol biosynthesis through inhibition of 3-hydroxy-3-methylglutaryl coenzyme A reductase [Datta 2006]; hydroxymethylglutaryl-CoA + NADPH + H+ -> mevalonate + NADP+ + CoA [Pfefferkorn 2007, Schiefelbein 2008]; biphasic regulation of HMG-CoA reductase expression and activity during wound healing and its functional role in the control of keratinocyte angiogenic and proliferative responses, overview [Schiefelbein 2008]
Cofactors in Mus musculus: NADPH [Polo 1999, Pfefferkorn 2007, Schiefelbein 2008]
Inhibitors (-) in Mus musculus: small heterodimer partner nuclear receptor (directly regulates cholesterol biosynthesis through inhibition of 3-hydroxy-3-methylglutaryl coenzyme A reductase) [Datta 2006]; (3R,5R)-7-[3-(4-fluorophenyl)-5-[(3-methoxybenzyl)carbamoyl]-1-(1-methylethyl)-4-phenyl-1H-pyrrol-2-yl]-3,5-dihydroxyheptanoate [Pfefferkorn 2007]; (3R,5R)-7-[3-(4-fluorophenyl)-5-[[4-(methoxymethyl)benzyl]carbamoyl]-1-(1-methylethyl)-4-phenyl-1H-pyrrol-2-yl]-3,5-dihydroxyheptanoate [Pfefferkorn 2007]; (3R,5R)-7-[5-[(3-carbamoylbenzyl)carbamoyl]-3-(4-fluorophenyl)-1-(1-methylethyl)-4-phenyl-1H-pyrrol-2-yl]-3,5-dihydroxyheptanoate [Pfefferkorn 2007]; (3R,5R)-7-[5-[(4-cyanobenzyl)carbamoyl]-3-(4-fluorophenyl)-1-(1-methylethyl)-4-phenyl-1H-pyrrol-2-yl]-3,5-dihydroxyheptanoate [Pfefferkorn 2007]; (3R,5R)-7-[5-[[4-(dimethylcarbamoyl)benzyl]carbamoyl]-3-(4-fluorophenyl)-1-(1-methylethyl)-4-phenyl-1H-pyrrol-2-yl]-3,5-dihydroxyheptanoate [Pfefferkorn 2007]; 4-[[([5-[(3R,5R)-6-carboxy-3,5-dihydroxyhexyl]-4-(4-fluorophenyl)-1-(1-methylethyl)-3-phenyl-1H-pyrrol-2-yl]carbonyl)amino]methyl]benzoic acid [Pfefferkorn 2007]; 7-[3,4-bis(4-fluorophenyl)-1-(1-methylethyl)-5-(phenylcarbamoyl)-1H-pyrrol-2-yl]-3,5-dihydroxyheptanoate [Pfefferkorn 2007]; 7-[3,4-bis(4-fluorophenyl)-5-[(3-hydroxyphenyl)carbamoyl]-1-(1-methylethyl)-1H-pyrrol-2-yl]-3,5-dihydroxyheptanoate [Pfefferkorn 2007]; 7-[3,4-bis(4-fluorophenyl)-5-[(3-methoxyphenyl)carbamoyl]-1-(1-methylethyl)-1H-pyrrol-2-yl]-3,5-dihydroxyheptanoate [Pfefferkorn 2007]; 7-[3-(4-fluorophenyl)-1-(1-methylethyl)-4-phenyl-5-(phenylcarbamoyl)-1H-pyrrol-2-yl]-3,5-dihydroxyheptanoate [Pfefferkorn 2007]; 7-[3-(4-fluorophenyl)-1-(1-methylethyl)-4-phenyl-5-(propylcarbamoyl)-1H-pyrrol-2-yl]-3,5-dihydroxyheptanoate [Pfefferkorn 2007]; 7-[3-(4-fluorophenyl)-1-(1-methylethyl)-4-phenyl-5-[(4-sulfamoylphenyl)carbamoyl]-1H-pyrrol-2-yl]-3,5-dihydroxyheptanoate [Pfefferkorn 2007]; 7-[3-(4-fluorophenyl)-1-(1-methylethyl)-4-phenyl-5-[(pyridin-2-ylmethyl)carbamoyl]-1H-pyrrol-2-yl]-3,5-dihydroxyheptanoate [Pfefferkorn 2007]; 7-[3-(4-fluorophenyl)-1-(1-methylethyl)-5-[[(4-methyl-1,3-thiazol-2-yl)methyl]carbamoyl]-4-phenyl-1H-pyrrol-2-yl]-3,5-dihydroxyheptanoate [Pfefferkorn 2007]; 7-[3-(4-fluorophenyl)-1-(1-methylethyl)-5-[[(5-methyl-1H-imidazol-2-yl)methyl]carbamoyl]-4-phenyl-1H-pyrrol-2-yl]-3,5-dihydroxyheptanoate [Pfefferkorn 2007]; 7-[3-(4-fluorophenyl)-1-(1-methylethyl)-5-[[(5-methyl-1H-pyrazol-3-yl)methyl]carbamoyl]-4-phenyl-1H-pyrrol-2-yl]-3,5-dihydroxyheptanoate [Pfefferkorn 2007]
Inhibitors (-) in Mus musculus: 7-[3-(4-fluorophenyl)-5-(methylcarbamoyl)-1-(1-methylethyl)-4-phenyl-1H-pyrrol-2-yl]-3,5-dihydroxyheptanoate [Pfefferkorn 2007]; 7-[3-(4-fluorophenyl)-5-[(4-hydroxyphenyl)carbamoyl]-1-(1-methylethyl)-4-phenyl-1H-pyrrol-2-yl]-3,5-dihydroxyheptanoate [Pfefferkorn 2007]; 7-[3-(4-fluorophenyl)-5-[(4-methoxybenzyl)carbamoyl]-1-(1-methylethyl)-4-phenyl-1H-pyrrol-2-yl]-3,5-dihydroxyheptanoate [Pfefferkorn 2007]; 7-[5-(benzylcarbamoyl)-3-(4-fluorophenyl)-1-(1-methylethyl)-4-phenyl-1H-pyrrol-2-yl]-3,5-dihydroxyheptanoate [Pfefferkorn 2007]; 7-[5-(cyclopropylcarbamoyl)-3-(4-fluorophenyl)-1-(1-methylethyl)-4-phenyl-1H-pyrrol-2-yl]-3,5-dihydroxyheptanoate [Pfefferkorn 2007]; 7-[5-(dimethylcarbamoyl)-3-(4-fluorophenyl)-1-(1-methylethyl)-4-phenyl-1H-pyrrol-2-yl]-3,5-dihydroxyheptanoate [Pfefferkorn 2007]; 7-[5-(ethylcarbamoyl)-3-(4-fluorophenyl)-1-(1-methylethyl)-4-phenyl-1H-pyrrol-2-yl]-3,5-dihydroxyheptanoate [Pfefferkorn 2007]; 7-[5-carbamoyl-3-(4-fluorophenyl)-1-(1-methylethyl)-4-phenyl-1H-pyrrol-2-yl]-3,5-dihydroxyheptanoate [Pfefferkorn 2007]; 7-[5-[(4-carbamoylphenyl)carbamoyl]-3-(4-fluorophenyl)-1-(1-methylethyl)-4-phenyl-1H-pyrrol-2-yl]-3,5-dihydroxyheptanoate [Pfefferkorn 2007]; 7-[5-[(4-carboxyphenyl)carbamoyl]-3-(4-fluorophenyl)-1-(1-methylethyl)-4-phenyl-1H-pyrrol-2-yl]-3,5-dihydroxyheptanoate [Pfefferkorn 2007]; 7-[5-[[(1,5-dimethyl-1H-pyrazol-3-yl)methyl]carbamoyl]-3-(4-fluorophenyl)-1-(1-methylethyl)-4-phenyl-1H-pyrrol-2-yl]-3,5-dihydroxyheptanoate [Pfefferkorn 2007]; 7-[5-[[3-(dimethylcarbamoyl)phenyl]carbamoyl]-3,4-bis(4-fluorophenyl)-1-(1-methylethyl)-1H-pyrrol-2-yl]-3,5-dihydroxyheptanoate [Pfefferkorn 2007]; 7-[5-[[4-(dimethylcarbamoyl)phenyl]carbamoyl]-3-(4-fluorophenyl)-1-(1-methylethyl)-4-phenyl-1H-pyrrol-2-yl]-3,5-dihydroxyheptanoate [Pfefferkorn 2007]; atorvastatin [Pfefferkorn 2007]; inhibition potency of inhibitors in hepatocytes, myocytes and on purified enzyme, overview [Pfefferkorn 2007]; rosuvastatin [Pfefferkorn 2007]; simvastatin [Pfefferkorn 2007]; simvastatin (enzyme inhibition causes 40% reduction of wound healing, inhibition of HMGR activity during acute wound healing interferes with keratinocyte VEGF production and proliferation at the wound site, overview) [Schiefelbein 2008]
IC50 in Mus musculus: 0.0000002 mM for (3R,5R)-7-[5-[(4-cyanobenzyl)carbamoyl]-3-(4-fluorophenyl)-1-(1-methylethyl)-4-phenyl-1H-pyrrol-2-yl]-3,5-dihydroxyheptanoate (inhibition of purified enzyme) [Pfefferkorn 2007]; 0.0000003 mM for 7-[5-[(4-carbamoylphenyl)carbamoyl]-3-(4-fluorophenyl)-1-(1-methylethyl)-4-phenyl-1H-pyrrol-2-yl]-3,5-dihydroxyheptanoate (inhibition of purified enzyme) [Pfefferkorn 2007]; 0.0000003 mM for 7-[5-[(4-carboxyphenyl)carbamoyl]-3-(4-fluorophenyl)-1-(1-methylethyl)-4-phenyl-1H-pyrrol-2-yl]-3,5-dihydroxyheptanoate (inhibition of purified enzyme) [Pfefferkorn 2007]; 0.0000003 mM for 7-[5-[[3-(dimethylcarbamoyl)phenyl]carbamoyl]-3,4-bis(4-fluorophenyl)-1-(1-methylethyl)-1H-pyrrol-2-yl]-3,5-dihydroxyheptanoate (inhibition of purified enzyme) [Pfefferkorn 2007]; 0.0000004 mM for 7-[3-(4-fluorophenyl)-5-[(4-hydroxyphenyl)carbamoyl]-1-(1-methylethyl)-4-phenyl-1H-pyrrol-2-yl]-3,5-dihydroxyheptanoate (inhibition of purified enzyme) [Pfefferkorn 2007]; 0.0000006 mM for 7-[5-[[(1,5-dimethyl-1H-pyrazol-3-yl)methyl]carbamoyl]-3-(4-fluorophenyl)-1-(1-methylethyl)-4-phenyl-1H-pyrrol-2-yl]-3,5-dihydroxyheptanoate (inhibition of purified enzyme) [Pfefferkorn 2007]; 0.0000007 mM for (3R,5R)-7-[3-(4-fluorophenyl)-5-[[4-(methoxymethyl)benzyl]carbamoyl]-1-(1-methylethyl)-4-phenyl-1H-pyrrol-2-yl]-3,5-dihydroxyheptanoate (inhibition of purified enzyme) [Pfefferkorn 2007]; 0.0000007 mM for 7-[3,4-bis(4-fluorophenyl)-5-[(3-hydroxyphenyl)carbamoyl]-1-(1-methylethyl)-1H-pyrrol-2-yl]-3,5-dihydroxyheptanoate (inhibition of purified enzyme) [Pfefferkorn 2007]; 0.0000008 mM for 7-[3-(4-fluorophenyl)-1-(1-methylethyl)-4-phenyl-5-[(pyridin-2-ylmethyl)carbamoyl]-1H-pyrrol-2-yl]-3,5-dihydroxyheptanoate (inhibition of purified enzyme) [Pfefferkorn 2007]; 0.0000008 mM for 7-[3-(4-fluorophenyl)-5-[(4-methoxybenzyl)carbamoyl]-1-(1-methylethyl)-4-phenyl-1H-pyrrol-2-yl]-3,5-dihydroxyheptanoate (inhibition of purified enzyme) [Pfefferkorn 2007]; 0.0000008 mM for 7-[5-(benzylcarbamoyl)-3-(4-fluorophenyl)-1-(1-methylethyl)-4-phenyl-1H-pyrrol-2-yl]-3,5-dihydroxyheptanoate (inhibition of purified enzyme) [Pfefferkorn 2007]; 0.0000012 mM for (3R,5R)-7-[5-[(3-carbamoylbenzyl)carbamoyl]-3-(4-fluorophenyl)-1-(1-methylethyl)-4-phenyl-1H-pyrrol-2-yl]-3,5-dihydroxyheptanoate (inhibition of purified enzyme) [Pfefferkorn 2007]; 0.0000012 mM for (3R,5R)-7-[5-[[4-(dimethylcarbamoyl)benzyl]carbamoyl]-3-(4-fluorophenyl)-1-(1-methylethyl)-4-phenyl-1H-pyrrol-2-yl]-3,5-dihydroxyheptanoate (inhibition of purified enzyme) [Pfefferkorn 2007]
IC50 in Mus musculus: 0.0000014 mM for 7-[5-[[4-(dimethylcarbamoyl)phenyl]carbamoyl]-3-(4-fluorophenyl)-1-(1-methylethyl)-4-phenyl-1H-pyrrol-2-yl]-3,5-dihydroxyheptanoate (inhibition of purified enzyme) [Pfefferkorn 2007]; 0.0000015 mM for 7-[3-(4-fluorophenyl)-1-(1-methylethyl)-5-[[(4-methyl-1,3-thiazol-2-yl)methyl]carbamoyl]-4-phenyl-1H-pyrrol-2-yl]-3,5-dihydroxyheptanoate (inhibition of purified enzyme) [Pfefferkorn 2007]; 0.0000018 mM for (3R,5R)-7-[3-(4-fluorophenyl)-5-[(3-methoxybenzyl)carbamoyl]-1-(1-methylethyl)-4-phenyl-1H-pyrrol-2-yl]-3,5-dihydroxyheptanoate (inhibition of purified enzyme) [Pfefferkorn 2007]; 0.0000018 mM for 7-[3,4-bis(4-fluorophenyl)-1-(1-methylethyl)-5-(phenylcarbamoyl)-1H-pyrrol-2-yl]-3,5-dihydroxyheptanoate (inhibition of purified enzyme) [Pfefferkorn 2007]; 0.0000022 mM for 4-[[([5-[(3R,5R)-6-carboxy-3,5-dihydroxyhexyl]-4-(4-fluorophenyl)-1-(1-methylethyl)-3-phenyl-1H-pyrrol-2-yl]carbonyl)amino]methyl]benzoic acid (inhibition of purified enzyme) [Pfefferkorn 2007]; 0.0000026 mM for 7-[3-(4-fluorophenyl)-1-(1-methylethyl)-5-[[(5-methyl-1H-pyrazol-3-yl)methyl]carbamoyl]-4-phenyl-1H-pyrrol-2-yl]-3,5-dihydroxyheptanoate (inhibition of purified enzyme) [Pfefferkorn 2007]; 0.0000029 mM for 7-[3-(4-fluorophenyl)-1-(1-methylethyl)-4-phenyl-5-[(4-sulfamoylphenyl)carbamoyl]-1H-pyrrol-2-yl]-3,5-dihydroxyheptanoate (inhibition of purified enzyme) [Pfefferkorn 2007]; 0.000003 mM for 7-[5-carbamoyl-3-(4-fluorophenyl)-1-(1-methylethyl)-4-phenyl-1H-pyrrol-2-yl]-3,5-dihydroxyheptanoate (inhibition of purified enzyme) [Pfefferkorn 2007]; 0.0000031 mM for rosuvastatin (inhibition of purified enzyme) [Pfefferkorn 2007]; 0.0000034 mM for 7-[3-(4-fluorophenyl)-1-(1-methylethyl)-5-[[(5-methyl-1H-imidazol-2-yl)methyl]carbamoyl]-4-phenyl-1H-pyrrol-2-yl]-3,5-dihydroxyheptanoate (inhibition of purified enzyme) [Pfefferkorn 2007]; 0.0000038 mM for 7-[5-(cyclopropylcarbamoyl)-3-(4-fluorophenyl)-1-(1-methylethyl)-4-phenyl-1H-pyrrol-2-yl]-3,5-dihydroxyheptanoate (inhibition of purified enzyme) [Pfefferkorn 2007]; 0.0000066 mM for 7-[3,4-bis(4-fluorophenyl)-5-[(3-methoxyphenyl)carbamoyl]-1-(1-methylethyl)-1H-pyrrol-2-yl]-3,5-dihydroxyheptanoate (inhibition of purified enzyme) [Pfefferkorn 2007]; 0.0000088 mM for 7-[3-(4-fluorophenyl)-5-(methylcarbamoyl)-1-(1-methylethyl)-4-phenyl-1H-pyrrol-2-yl]-3,5-dihydroxyheptanoate (inhibition of purified enzyme) [Pfefferkorn 2007]; 0.000012 mM for 7-[5-(ethylcarbamoyl)-3-(4-fluorophenyl)-1-(1-methylethyl)-4-phenyl-1H-pyrrol-2-yl]-3,5-dihydroxyheptanoate (inhibition of purified enzyme) [Pfefferkorn 2007]
IC50 in Mus musculus: 0.0000124 mM for 7-[3-(4-fluorophenyl)-1-(1-methylethyl)-4-phenyl-5-(phenylcarbamoyl)-1H-pyrrol-2-yl]-3,5-dihydroxyheptanoate (inhibition of purified enzyme) [Pfefferkorn 2007]; 0.000015 mM for 7-[3-(4-fluorophenyl)-1-(1-methylethyl)-4-phenyl-5-(propylcarbamoyl)-1H-pyrrol-2-yl]-3,5-dihydroxyheptanoate (inhibition of purified enzyme) [Pfefferkorn 2007]; 0.00002 mM for 7-[5-(dimethylcarbamoyl)-3-(4-fluorophenyl)-1-(1-methylethyl)-4-phenyl-1H-pyrrol-2-yl]-3,5-dihydroxyheptanoate (inhibition of purified enzyme) [Pfefferkorn 2007]; 0.000049 mM for simvastatin (inhibition of purified enzyme) [Pfefferkorn 2007]
KM in Mus musculus: 0.01 mM for 3-hydroxy-3-methylglutaryl-CoA (reductase from tumor) [Polo 1999]; 0.014 mM for 3-hydroxy-3-methylglutaryl-CoA (reductase from liver and reductase from tumor) [Polo 1999]; 0.015 mM for 3-hydroxy-3-methylglutaryl-CoA (reductase from liver, implanted tumor) [Polo 1999]; 0.019 mM for 3-hydroxy-3-methylglutaryl-CoA (reductase from liver, implanted tumor) [Polo 1999]; 0.024 mM for 3-hydroxy-3-methylglutaryl-CoA (reductase from liver) [Polo 1999]
Function in Mus musculus: metabolism (rate-limiting enzyme in mammalian phosphatidylethanolamine biosynthesis) [Ando 2019]
Expression in Mus musculus: down-regulated (increased Hmgcr mRNA levels after serum starvation are suppressed by 25-hydroxycholesterol. The suppressive effect of 25-hydroxycholesterol on mRNA transcription is ameliorated by trichostatin A. Anacardic acid, 25-hydroxycholesterol and 24(S)-hydroxycholesterol suppress the transcription by inhibiting H3K27 acetylation in the promoter. 27-Hydroxycholesterol, 22(S)-hydroxycholesterol and 22(R)-hydroxycholesterol suppress the transcription) [Ando 2019]; up-regulated (increased Hmgcr mRNA levels after serum starvation) [Ando 2019]
Localisation in Mus musculus: microsome [Polo 1999, Pfefferkorn 2007, Schiefelbein 2008]
Source tissue in Mus musculus: liver [Polo 1999, Pfefferkorn 2007]; hepatocyte [Pfefferkorn 2007]; keratinocyte [Schiefelbein 2008]; skin (from tail) [Schiefelbein 2008]; Hepa-1 cell [Ando 2019]; NIH-3T3 cell [Ando 2019]
pH optimum in Mus musculus: 7.4 (assay at) [Schiefelbein 2008]
Temperature optimum in Mus musculus: 37 °C (assay at) [Schiefelbein 2008]
Names used in Mus musculus: HMG-CoA reductase [Pfefferkorn 2007]; HMGR [Schiefelbein 2008]; 3-hydroxy-3-methylglutaryl-CoA reductase [Ando 2019]; HMGCR [Ando 2019]

References:
[Bucher 1960] Bucher, N.L.R.; Overath, P.; Lynen, F. beta-Hydroxy-beta-methylglutaryl coenzyme A reductase, cleavage and condensing enzymes in relation to cholesterol formation in rat liver (1960), Biochim. Biophys. Acta, 40, 491-501.
[Kawachi 1970] Kawachi, T.; Rudney, H. Solubilization and purification of beta-hydroxy-beta-methylglutaryl coenzyme A reductase from rat liver (1970), Biochemistry, 9, 1700-1705.
[Madhosingh 1974] Madhosingh, C.; Migicovski, B.B.; Wood, I.M. Inhibition of yeast hydroxymethylglutaryl-CoA reductase by a rat liver mitochondrial preperation (1974), FEBS Lett., 46, 20-22.
[Heller 1975] Heller, R.A.; Gould, R.G. Prevention of cold inactivation of 3-hydroxy-3-methylglutaryl coenzyme A reductase by NADPH (1975), Biochim. Biophys. Acta, 388, 254-259.
[Ingebritsen 1981] Ingebritsen, T.S.; Parker, R.A.; Gibson, D.M. Regulation of liver hydroxymethylglutaryl-CoA reductase by a bicyclic phosphorylation system (1981), J. Biol. Chem., 256, 1138-1144.
[Young 1982] Young, N.L.; Saudek, C.D.; Crawford, S.A.; Zuckerbrod, S.L. Recovery and activation from hydroxymethylglutaryl coenzyme A reductase from rat small intestine (1982), J. Lipid Res., 23, 257-265.
[Sipat 1982] Sipat, A.P. Hydroxymethylglutaryl CoA reductase (NADPH) in the latex of Hevea brasiliensis (1982), Phytochemistry, 21, 2613-2618.
[Van Heusden 1984] Van Heusden, G.P.H.; Wirtz, K.W.A. Hydroxymethylglutaryl CoA reductase and the modulation of microsomal cholesterol content by the none specific lipid transfer protein (1984), J. Lipid Res., 25, 27-32.
[Ness 1985] Ness, G.C.; Eales, S.J.; Pendleton, L.C.; Smith, M. Activation of rat liver microsomal 3-hydroxy-3-methylglutaryl coenzyme A reductase by NADPH (1985), J. Biol. Chem., 260, 12391-12393.
[Feingold 1986] Feingold, K.R.; Moser, A.H. The effect of substrates and competitive inhibitors on the phosphatase dependent activation of hepatic hydroxymethylglutaryl CoA reductase (1986), Arch. Biochem. Biophys., 249, 46-51.
[Gibson 1987] Gibson, D.M.; Parker, R.A. Hydroxymethylglutaryl-coenzyme A reductase (1987), The Enzymes, 2nd Ed. (Boyer, P. D. , Lardy, H. , Myrbäck, K. , eds. ), 18, 179-215.
[Polo 1999] Polo, M.; de Bravo, M.G.; Carbone, C. 3-Hydroxy-3-methylglutaryl coenzyme A reductase activity in liver of athymic mice with or without an implanted human carcinoma (1999), Comp. Biochem. Physiol. B, 122, 433-437.
[Mokashi 2005] Mokashi, V.; Singh, D.K.; Porter, T.D. Supernatant protein factor stimulates HMG-CoA reductase in cell culture and in vitro (2005), Arch. Biochem. Biophys., 433, 474-480.
[Shin 2005] Shin, Y.; Vaziri, N.D.; Willekes, N.; Kim, C.H.; Joles, J.A. Effects of gender on hepatic HMG-CoA reductase, cholesterol 7alpha-hydroxylase, and LDL receptor in hereditary analbuminemia (2005), Am. J. Physiol. Endocrinol. Metab., 289, E993-E998.
[Lee 2006a] Lee, T.M.; Lin, M.S.; Chou, T.F.; Chang, N.C. Additive effects of combined blockade of AT1 receptor and HMG-CoA reductase on left ventricular remodeling in infarcted rats (2006), Am. J. Physiol. Heart Circ. Physiol., 291, H1281-H1289.
[Ness 2006] Ness, G.C.; Holland, R.C.; Lopez, D. Selective compensatory induction of hepatic HMG-CoA reductase in response to inhibition of cholesterol absorption (2006), Exp. Biol. Med., 231, 559-565.
[Datta 2006] Datta, S.; Wang, L.; Moore, D.D.; Osborne, T.F. Regulation of 3-hydroxy-3-methylglutaryl coenzyme A reductase promoter by nuclear receptors liver receptor homologue-1 and small heterodimer partner: a mechanism for differential regulation of cholesterol synthesis and uptake (2006), J. Biol. Chem., 281, 807-812.
[Pallottini 2006a] Pallottini, V.; Martini, C.; Cavallini, G.; Donati, A.; Bergamini, E.; Notarnicola, M.; Caruso, M.G.; Trentalance, A. Modified HMG-CoA reductase and LDLr regulation is deeply involved in age-related hypercholesterolemia (2006), J. Cell. Biochem., 98, 1044-1053.
[Pallottini 2006b] Pallottini, V.; Martini, C.; Bassi, A.M.; Romano, P.; Nanni, G.; Trentalance, A. Rat HMGCoA reductase activation in thioacetamide-induced liver injury is related to an increased reactive oxygen species content (2006), J. Hepatol., 44, 368-374.
[Lecian 2006] Lecian, D.; Demova, H.; Lodererova, A.; Zdychova, J.; Kluckova, H.; Teplan, V.; Voska, L.; Komers, R. Renal effects of HMG-CoA reductase inhibition in a rat model of chronic inhibition of nitric oxide synthesis (2006), Kidney Blood Press. Res., 29, 135-143.
[Bratton 2007] Bratton, L.D.; Auerbach, B.; Choi, C.; Dillon, L.; Hanselman, J.C.; Larsen, S.D.; Lu, G.; Olsen, K.; Pfefferkorn, J.A.; Robertson, A.; Sekerke, C.; Trivedi, B.K.; Unangst, P.C. Discovery of pyrrole-based hepatoselective ligands as potent inhibitors of HMG-CoA reductase (2007), Bioorg. Med. Chem., 15, 5576-5589.
[Pak 2008a] Pak, V.V.; Koo, M.; Kim, M.J.; Yun, L.; Kwon, D.Y. Binding effect and design of a competitive inhibitory peptide for HMG-CoA reductase through modeling of an active peptide backbone (2008), Bioorg. Med. Chem., 16, 1309-1318.
[Pfefferkorn 2007] Pfefferkorn, J.A.; Choi, C.; Song, Y.; Trivedi, B.K.; Larsen, S.D.; Askew, V.; Dillon, L.; Hanselman, J.C.; Lin, Z.; Lu, G.; Robertson, A.; Sekerke, C.; Auerbach, B.; Pavlovsky, A.; Harris, M.S.; Bainbridge, G.; Caspers, N. Design and synthesis of novel, conformationally restricted HMG-CoA reductase inhibitors (2007), Bioorg. Med. Chem. Lett., 17, 4531-4537.
[Schiefelbein 2008] Schiefelbein, D.; Goren, I.; Fisslthaler, B.; Schmidt, H.; Geisslinger, G.; Pfeilschifter, J.; Frank, S. Biphasic regulation of HMG-CoA reductase expression and activity during wound healing and its functional role in the control of keratinocyte angiogenic and proliferative responses (2008), J. Biol. Chem., 283, 15479-15490.
[Pak 2008b] Pak, V.V.; Koo, M.; Kim, M.J.; Yang, H.J.; Yun, L.; Kwon, D.Y. Modeling an active conformation for linear peptides and design of a competitive inhibitor for HMG-CoA reductase (2008), J. Mol. Recognit., 21, 224-232.
[Hosoda 2009] Hosoda, S.; Matsuda, D.; Tomoda, H.; Hashimoto, M.; Aoyama, H.; Hashimoto, Y. Application of a 3,3-diphenylpentane skeleton as a multi-template for creation of HMG-CoA reductase inhibitors (2009), Bioorg. Med. Chem. Lett., 19, 4228-4231.
[Ando 2019] Ando, H.; Horibata, Y.; Aoyama, C.; Shimizu, H.; Shinohara, Y.; Yamashita, S.; Sugimoto, H. Side-chain oxysterols suppress the transcription of CTP phosphoethanolamine cytidylyltransferase and 3-hydroxy-3-methylglutaryl-CoA reductase by inhibiting the interaction of p300 and NF-Y, and H3K27 acetylation (2019), J. Steroid Biochem. Mol. Biol., 195, 105482 .